Lolitrem E (cpd31184) in ModelSEED biochemistry

formula C42H57NO7, charge 0, mass 687.4135; SMILES CC(C)=CCOC(C)(C)[C@H]1O[C@H]2CC[C@@]3(C)[C@@](O)(CC[C@H]4Cc5c([nH]c6ccc7c(c56)C[C@@H]5[C@@H](C7=O)C(C)(C)OC5(C)C)[C@@]43C)[C@]23O[C@@H]3[C@@H]1O; InChIKey XERCMAQJPCQQAO-OKQVYEMSSA-N

KEGG C20550

Formed in:
- DMAPP + Lolitriol <=> PPi + Lolitrem E (rxn40189)
- 3 NADPH + 3 O2 + 3 H+ + 20,21-Diprenylterpendole J => 4 H2O + 3 NADP + Lolitrem E (rxn40433)
Consumed in:
- NADPH + O2 + H+ + Lolitrem E => 2 H2O + NADP + Lolitrem B (rxn40187)